Transport, Vacuolar in Pseudomonas aeruginosa PAO1
Subsystem of Published model iMO1056, a genome-scale metabolic model of Pseudomonas aeruginosa PAO1. It holds 1 reaction and 1 gene.
The model file names no subsystems; reactions are grouped by the subsystem or pathway that their identifiers have in BiGG, VMH, KEGG or MetaCyc, so a group may be only a fragment of its pathway.

1. L-lysine transport in/out via proton symport (LYSt6)
   H+ [extracellular] + L-Lysine [extracellular] <-> H+ [cytosol] + L-Lysine [cytosol]
   Genes: PA1194